DOC2A (Homo sapiens): relations recorded in Comparative Toxicogenomics Database
Pathway Commons computed the links between genes from records about chemicals. Many just mean that two genes share a chemical or a treatment in the cited papers.

DOC2A has its expression controlled by NOG [PMID 27188386].
DOC2A is affected by 2-palmitoylglycerol [PMID 37199045]; Aflatoxin B2 alpha [PMID 30157460]; N(alpha)-methyl-L-tryptophan [PMID 31054353]; Resveratrol [PMID 23557933]; aflatoxin B1 [PMID 30157460]; atrazine [PMID 22378314]; benzo[a]pyrene [PMID 27901495, 30157460]; benzo[e]pyrene [PMID 30157460]; bis(2-ethylhexyl) phthalate [PMID 31163220]; bisphenol A [PMID 33670352]; cyclosporin A [PMID 27989131]; dicrotophos [PMID 28302478]; dorsomorphin [PMID 27188386]; entinostat [PMID 27188386]; ethylparaben [PMID 37690743]; methapyrilene [PMID 30157460]; valproic acid [PMID 25979313].